Protoheme biosynthesis in Aliivibrio fischeri (strain ATCC 700601 / ES114) (Vibrio fischeri)

Class: Porphyrin-containing compound metabolism

Sub-pathway: protoheme from protoporphyrin-IX
Step 1 of 1: Ferrochelatase, gene hemH (VF_0794), UniProt Q5E6Q7, EC 4.98.1.1
  heme b + 2 H(+) = protoporphyrin IX + Fe(2+) [RHEA:22584]
  Location: Cytoplasm
  Function: Catalyzes the ferrous insertion into protoporphyrin IX.
  Evidence for the pathway: by sequence model
